CRLF3 (Homo sapiens): relations recorded in Comparative Toxicogenomics Database
Gene-to-gene relations here were derived automatically, often by joining two papers through a shared chemical. They need not mean that one gene acts on the other.

CRLF3 has its state changed by ABCC1 [PMID 12018890, 23052202, 26598702]; AQP9 [PMID 15336539, 16968895, 19100828, 23563754, 25953102, 26598702]; CSF3 [PMID 22940758, 26598702]; SLC2A1 [PMID 17064664, 26598702].
CRLF3 is affected by 2-methylcholine [PMID 21179406]; Arsenic Trioxide [PMID 26598702]; Delta(9)-tetrahydrocannabinol [PMID 29691375]; Lactic Acid [PMID 30851411]; all-trans-retinoic acid [PMID 33167477]; bisphenol A [PMID 20678512, 26063408, 34947998]; cyclosporin A [PMID 25562108]; ivermectin [PMID 32959892]; levonorgestrel [PMID 19074003]; methyl methanesulfonate [PMID 23649840]; quercetin [PMID 21632981]; silicon dioxide [PMID 25895662]; testosterone undecanoate [PMID 19074003]; urethane [PMID 28818685]; valproic acid [PMID 23179753, 25064622, 25979313, 37505509]; zinc sulfate [PMID 12756304].